Koduru2022 - Lactobacillus fermentum ATCC 14931 (BioModels MODEL2210190004): Wall teichoic acid biosynthesis
Organism: Limosilactobacillus fermentum ATCC 14931
2 reactions and 5 genes.

reaction | equation | compartment | EC | gene rule | PMID
D-Alanine ribitol teichoic acid ligase | teichoic acid containing ribitol-P + 25 D-Alanine + 25 ATP -> ribitol teichoic acid (n=25) with D-Ala substitutions + 25 ADP + 25 Phosphate | cytoplasm | - | (COBRAProtein167 and COBRAProtein166 and COBRAProtein165 and COBRAProtein164) or (COBRAProtein167 and COBRAProtein166 and COBRAProtein164) | -
Glucose ribitol teichoic acid ligase | teichoic acid containing ribitol-P + 25 UDPglucose -> ribitol teichoic acid (n=25) with glucose substitutions + 25 H+ + 25 UDP | cytoplasm | - | COBRAProtein276 | -